Pathway figure: Polyacetylenic compounds derived from unsaturated fatty acids in various plant species
Paper: The Known Unknowns: An Enigmatic Pathway of C17-Polyacetylenic Oxylipins in Carrot (Daucus carota L.). Abdul Wakeel Umar, et al. Curr Issues Mol Biol. 2025 Jun;47(6). PMC12191966, F1

Caption: Polyacetylenic compounds derived from unsaturated fatty acids in various plant species. Their biosynthesis originates with unsaturated fatty acids (oleic acid and linoleic acid), depicted in the top box, which undergo a series of enzymatic modifications. The process begins with dehydrogenation, leading to the formation of stearolic acid, followed by β-oxidation to produce crepenynic acid and further dehydrogenation to yield highly modified acetylenic lipids. Tariric acid, derived through α-oxidation, represents an alternative entry point into the pathway. Solid arrows indicate well-established enzymatic steps, while dashed arrows denote hypothetical or less-characterized transformations based on comparative metabolic studies. The diagram illustrates the diversity of polyacetylenic compounds across plant species, with chemical structures and common names provided for each compound. Key intermediates and end products include: arcitinone A (edible burdock), thiarrubine A (daisy), panaxydol (ginseng), capillarin (tarragon), ponticaepoxide (endive, chicory), wyerone (broad bean), anacyclin (Echinacea), carthamoside A (safflower), tonghaosu (chamomile) and falcarindiol (tomato, carrot, ginseng). Each compound is associated with its primary plant source, highlighting species-specific metabolic specialization. The structure of falcarindiol, a prominent C17-polyacetylene, is emphasized at the bottom, reflecting its significance in carrot and related species [21]
